IMP biosynthesis via de novo pathway in Actinobacillus pleuropneumoniae serotype 5b (strain L20)

Class: Purine metabolism

Sub-pathway: N(2)-formyl-N(1)-(5-phospho-D-ribosyl)glycinamide from N(1)-(5-phospho-D-ribosyl)glycinamide (formate route)
Step 1 of 1: Formate-dependent phosphoribosylglycinamide formyltransferase, gene purT (APL_1106), UniProt A3N1B2, EC 6.3.1.21
  N(1)-(5-phospho-beta-D-ribosyl)glycinamide + formate + ATP => N(2)-formyl-N(1)-(5-phospho-beta-D-ribosyl)glycinamide + ADP + phosphate + H(+) [RHEA:24829]
  Function: Involved in the de novo purine biosynthesis. Catalyzes the transfer of formate to 5-phospho-ribosyl-glycinamide (GAR), producing 5-phospho-ribosyl-N-formylglycinamide (FGAR). Formate is provided by PurU via hydrolysis of 10-formyl-tetrahydrofolate.
  Evidence for the pathway: by sequence model

Sub-pathway: 5-amino-1-(5-phospho-D-ribosyl)imidazole from N(2)-formyl-N(1)-(5-phospho-D-ribosyl)glycinamide
Step 2 of 2: Phosphoribosylformylglycinamidine cyclo-ligase, gene purM (APL_1095), UniProt A3N1A1, EC 6.3.3.1
  2-formamido-N(1)-(5-O-phospho-beta-D-ribosyl)acetamidine + ATP = 5-amino-1-(5-phospho-beta-D-ribosyl)imidazole + ADP + phosphate + H(+) [RHEA:23032]
  Location: Cytoplasm
  Evidence for the pathway: by sequence model
